kynurenate(out) + glutarate(in) = kynurenate(in) + glutarate(out)
Rhea reaction RHEA:75999

Left side:
- kynurenate (outside): CHEBI:58454; formula C10H6NO3, charge -1; SMILES O=C([O-])c1cc(O)c2ccccc2n1
- glutarate [glutarate(2−)] (inside): CHEBI:30921; formula C5H6O4, charge -2; SMILES O=C([O-])CCCC(=O)[O-]
Right side:
- kynurenate (inside): CHEBI:58454; formula C10H6NO3, charge -1; SMILES O=C([O-])c1cc(O)c2ccccc2n1
- glutarate [glutarate(2−)] (outside): CHEBI:30921; formula C5H6O4, charge -2; SMILES O=C([O-])CCCC(=O)[O-]
Reaction SMILES (left to right): O=C([O-])C1=NC2=C(C=CC=C2)C(O)=C1.O=C([O-])CCCC(=O)[O-]>>O=C([O-])C1=NC2=C(C=CC=C2)C(O)=C1.O=C([O-])CCCC(=O)[O-]
Status: approved, transport across a membrane, chemically balanced.
Specific form of: kynurenate(out) + a dicarboxylate(in) = kynurenate(in) + a dicarboxylate(out) (RHEA:76087)

Enzymes curated in Swiss-Prot (7 proteins, 7 organisms):
- Homo sapiens (Human): SLC22A6, Solute carrier family 22 member 6 (Q4U2R8; experimental; PMID:22108572, PMID:23832370)
- Mus musculus (Mouse): Slc22a6, Solute carrier family 22 member 6 (Q8VC69; experimental; PMID:15944205)
- Rattus norvegicus (Rat): Slc22a6, Solute carrier family 22 member 6 (O35956; experimental; PMID:23832370)
- Bos taurus (Bovine): SLC22A6, Solute carrier family 22 member 6 (Q864Z3; by similarity)
- Macaca fascicularis (Crab-eating macaque) (Cynomolgus monkey): SLC22A6, Solute carrier family 22 member 6 (Q4W8A3; by similarity)
- Oryctolagus cuniculus (Rabbit): SLC22A6, Solute carrier family 22 member 6 (Q9TSY7; by similarity)
- Sus scrofa (Pig): SLC22A6, Solute carrier family 22 member 6 (Q8MK48; by similarity)

Literature: PMID:22108572, PMID:15944205
